polyprenal reductase
Rhea reaction RHEA:34279

Enzyme classification: EC 1.3.1.94, polyprenal reductase
Equation: a di-trans,poly-cis-dolichol + NADP(+) = a di-trans,poly-cis-polyprenol + NADPH + H(+)
Left side:
- a di-trans,poly-cis-dolichol: POLYMER:19495; formula C20H36O(C5H8)n-1, charge (0)(0)n-1; polymer of CHEBI:16091
- NADP(+) [NADP(3−)]: CHEBI:58349; formula C21H25N7O17P3, charge -3; SMILES NC(=O)c1ccc[n+]([C@@H]2O[C@H](COP(=O)([O-])OP(=O)([O-])OC[C@H]3O[C@@H](n4cnc5c(N)ncnc54)[C@H](OP(=O)([O-])[O-])[C@@H]3O)[C@@H](O)[C@H]2O)c1
Right side:
- a di-trans,poly-cis-polyprenol: POLYMER:19496; formula C20H34O(C5H8)n-1, charge (0)(0)n-1; polymer of CHEBI:67132
- NADPH [NADPH(4−)]: CHEBI:57783; formula C21H26N7O17P3, charge -4; SMILES NC(=O)C1=CN([C@@H]2O[C@H](COP(=O)([O-])OP(=O)([O-])OC[C@H]3O[C@@H](n4cnc5c(N)ncnc54)[C@H](OP(=O)([O-])[O-])[C@@H]3O)[C@@H](O)[C@H]2O)C=CC1
- H(+) [hydron]: CHEBI:15378; formula H, charge 1; SMILES [H+]
Status: approved, chemically balanced.
Gene Ontology function: GO:0102389 polyprenol reductase activity
Cross-references: MetaCyc RXN-9971; KEGG R12299

Literature: PMID:20637498, PMID:8486680
